Molecular Dynamics-Based Allosteric Prediction Method to Design Key Residues in Threonine Dehydrogenase for Amino-Acid Production
Molecular Dynamics-Based Allosteric Prediction Method to Design Key Residues in Threonine Dehydrogenase for Amino-Acid Production. Mingyu Wu, et al. ACS Omega. 2021 Apr 27;6(16):10975-10983. PMC8153896, F4

Metabolic pathway of isoleucine, leucine, and valine from glucose. The allosteric regulations are labeled by orange lines. IlvA is allosterically regulated by isoleucine. IlvI/ilvH is allosterically regulated by isoleucine, leucine, and valine. Three enzymes, PPC, aspC, and asd, are overexpressed in plasmid pBAPA to enhance the metabolic flux toward threonine, which is the substrate of ilvA.

Possible Homo sapiens genes, matched automatically to the figure's text: THRA, THRB, IVD, GH2
